Equation: S-adenosyl-L-homocysteine + H2O + H(+) = S-inosyl-L-homocysteine + NH4(+)
Left side:
- S-adenosyl-L-homocysteine [S-adenosyl-L-homocysteine zwitterion]: CHEBI:57856; formula C14H20N6O5S, charge 0; SMILES Nc1ncnc2c1ncn2[C@@H]1O[C@H](CSCC[C@H]([NH3+])C(=O)[O-])[C@@H](O)[C@H]1O
- H2O [water]: CHEBI:15377; formula H2O, charge 0; SMILES O
- H(+) [hydron]: CHEBI:15378; formula H, charge 1; SMILES [H+]
Right side:
- S-inosyl-L-homocysteine [S-inosyl-L-homocysteine zwitterion]: CHEBI:57985; formula C14H19N5O6S, charge 0; SMILES [NH3+][C@@H](CCSC[C@H]1O[C@@H](n2cnc3c(O)ncnc32)[C@H](O)[C@@H]1O)C(=O)[O-]
- NH4(+) [ammonium]: CHEBI:28938; formula H4N, charge 1; SMILES [NH4+]
Reaction SMILES (left to right): NC1=NC=NC2=C1N=CN2[C@@H]1O[C@H](CSCC[C@H]([NH3+])C(=O)[O-])[C@@H](O)[C@H]1O.[H]O[H].[H+]>>[NH3+][C@@H](CCSC[C@H]1O[C@@H](N2C=NC3=C2N=CN=C3O)[C@H](O)[C@@H]1O)C(=O)[O-].[H][N+]([H])([H])[H]
Status: approved, chemically balanced.

Enzymes curated in Swiss-Prot (77 proteins, 75 organisms):
- Methanocaldococcus jannaschii (strain ATCC 43067 / DSM 2661 / JAL-1 / JCM 10045 / NBRC 100440) (Methanococcus jannaschii): dadD (Q58936; physiological direction left-to-right; experimental; PMID:24375099, PMID:25917907)
- Thermotoga maritima (strain ATCC 43589 / DSM 3109 / JCM 10099 / NBRC 100826 / MSB8): mtaD (Q9X034; experimental; PMID:17603473)
- Acetivibrio thermocellus (strain ATCC 27405 / DSM 1237 / JCM 9322 / NBRC 103400 / NCIMB 10682 / NRRL B-4536 / VPI 7372) (Clostridium thermocellum): mtaD (A3DEQ2; by sequence model)
- Aquifex aeolicus (strain VF5): mtaD (O66851; by sequence model)
- Archaeoglobus fulgidus (strain ATCC 49558 / DSM 4304 / JCM 9628 / NBRC 100126 / VC-16): mtaD2 (O29265; by sequence model); mtaD1 (O29701; by sequence model)
- Bacillus anthracis: mtaD (Q81S14; by sequence model)
- Bacillus anthracis (strain A0248): mtaD (C3P768; by sequence model)
- Bacillus anthracis (strain CDC 684 / NRRL 3495): mtaD (C3L6N3; by sequence model)
- Bacillus cereus (strain 03BB102): mtaD (C1EPN0; by sequence model)
- Bacillus cereus (strain AH187): mtaD (B7HMN9; by sequence model)
- Bacillus cereus (strain AH820): mtaD (B7JJI0; by sequence model)
- Bacillus cereus (strain ATCC 10987 / NRS 248): mtaD (O31352; by sequence model)
- Bacillus cereus (strain ATCC 14579 / DSM 31 / CCUG 7414 / JCM 2152 / NBRC 15305 / NCIMB 9373 / NCTC 2599 / NRRL B-3711): mtaD (Q81F14; by sequence model)
- Bacillus cereus (strain B4264): mtaD (B7HIQ2; by sequence model)
- Bacillus cereus (strain G9842): mtaD (B7IS56; by sequence model)
- Bacillus cereus (strain ZK / E33L): mtaD (Q63CU1; by sequence model)
- Bacillus cytotoxicus (strain DSM 22905 / CIP 110041 / 391-98 / NVH 391-98): mtaD (A7GNR9; by sequence model)
- Bacillus thuringiensis (strain Al Hakam): mtaD (A0RCM7; by sequence model)
- Bacillus thuringiensis subsp. konkukian (strain 97-27): mtaD (Q6HK87; by sequence model)
- Caldanaerobacter subterraneus subsp. tengcongensis (strain DSM 15242 / JCM 11007 / NBRC 100824 / MB4) (Thermoanaerobacter tengcongensis): mtaD (Q8R9L4; by sequence model)
- Caldicellulosiruptor saccharolyticus (strain ATCC 43494 / DSM 8903 / Tp8T 6331): mtaD (A4XJI3; by sequence model)
- Carboxydothermus hydrogenoformans (strain ATCC BAA-161 / DSM 6008 / Z-2901): mtaD (Q3AC64; by sequence model)
- Clostridium tetani (strain Massachusetts / E88): mtaD (Q891Y7; by sequence model)
- Desulfitobacterium hafniense (strain DSM 10664 / DCB-2): mtaD (B8FRL9; by sequence model)
- Desulfitobacterium hafniense (strain Y51): mtaD (Q24UA2; by sequence model)
- Desulforamulus reducens (strain ATCC BAA-1160 / DSM 100696 / MI-1) (Desulfotomaculum reducens): mtaD (A4J675; by sequence model)
- Desulforudis audaxviator (strain MP104C): mtaD (B1I2P4; by sequence model)
- Desulfovibrio desulfuricans (strain ATCC 27774 / DSM 6949 / MB): mtaD (B8J2Q8; by sequence model)
- Dictyoglomus thermophilum (strain ATCC 35947 / DSM 3960 / H-6-12): mtaD (B5YDN9; by sequence model)
- Dictyoglomus turgidum (strain DSM 6724 / Z-1310): mtaD (B8E183; by sequence model)
- Halalkalibacterium halodurans (strain ATCC BAA-125 / DSM 18197 / FERM 7344 / JCM 9153 / C-125) (Bacillus halodurans): mtaD (Q9KC82; by sequence model)
- Haloarcula marismortui (strain ATCC 43049 / DSM 3752 / JCM 8966 / VKM B-1809) (Halobacterium marismortui): mtaD (Q5UYR3; by sequence model)
- Halobacterium salinarum (strain ATCC 700922 / JCM 11081 / NRC-1) (Halobacterium halobium): mtaD (Q9HN51; by sequence model)
- Haloquadratum walsbyi (strain DSM 16790 / HBSQ001): mtaD (Q18EV7; by sequence model)
- Halothermothrix orenii (strain H 168 / OCM 544 / DSM 9562): mtaD (B8CX03; by sequence model)
- Lawsonia intracellularis (strain PHE/MN1-00): mtaD (Q1MR44; by sequence model)
- Methanobrevibacter smithii (strain ATCC 35061 / DSM 861 / OCM 144 / PS): dadD (A5UMN6; physiological direction left-to-right; by sequence model)
- Methanococcoides burtonii (strain DSM 6242 / NBRC 107633 / OCM 468 / ACE-M): dadD (Q12WS1; physiological direction left-to-right; by sequence model)
- Methanococcus aeolicus (strain ATCC BAA-1280 / DSM 17508 / OCM 812 / Nankai-3): dadD (A6UUG9; physiological direction left-to-right; by sequence model)
- Methanococcus maripaludis (strain C5 / ATCC BAA-1333): dadD (A4FW32; physiological direction left-to-right; by sequence model)
- Methanococcus maripaludis (strain C6 / ATCC BAA-1332): dadD (A9A9H3; physiological direction left-to-right; by sequence model)
- Methanococcus maripaludis (strain C7 / ATCC BAA-1331): dadD (A6VH76; physiological direction left-to-right; by sequence model)
- Methanococcus maripaludis (strain DSM 14266 / JCM 13030 / NBRC 101832 / S2 / LL): dadD (Q6LX61; physiological direction left-to-right; by sequence model)
- Methanococcus vannielii (strain ATCC 35089 / DSM 1224 / JCM 13029 / OCM 148 / SB): dadD (A6UQD4; physiological direction left-to-right; by sequence model)
- Methanopyrus kandleri (strain AV19 / DSM 6324 / JCM 9639 / NBRC 100938): dadD (Q8TYD4; physiological direction left-to-right; by sequence model)
- Methanoregula boonei (strain DSM 21154 / JCM 14090 / 6A8): dadD (A7I6C5; physiological direction left-to-right; by sequence model)
- Methanosarcina acetivorans (strain ATCC 35395 / DSM 2834 / JCM 12185 / C2A): dadD (Q8TRA4; physiological direction left-to-right; by sequence model)
- Methanosarcina barkeri (strain Fusaro / DSM 804): dadD (Q466Q9; physiological direction left-to-right; by sequence model)
- Methanosarcina mazei (strain ATCC BAA-159 / DSM 3647 / Goe1 / Go1 / JCM 11833 / OCM 88) (Methanosarcina frisia): dadD (Q8PUQ3; physiological direction left-to-right; by sequence model)
- Methanosphaera stadtmanae (strain ATCC 43021 / DSM 3091 / JCM 11832 / MCB-3): dadD (Q2NHL6; physiological direction left-to-right; by sequence model)
- Methanospirillum hungatei JF-1 (strain ATCC 27890 / DSM 864 / NBRC 100397 / JF-1): dadD (Q2FRU6; physiological direction left-to-right; by sequence model)
- Methanothermobacter thermautotrophicus (strain ATCC 29096 / DSM 1053 / JCM 10044 / NBRC 100330 / Delta H) (Methanobacterium thermoautotrophicum): dadD (O27549; physiological direction left-to-right; by sequence model)
- Methanothrix thermoacetophila (strain DSM 6194 / JCM 14653 / NBRC 101360 / PT) (Methanosaeta thermophila): dadD (A0B7V2; physiological direction left-to-right; by sequence model)
- Moorella thermoacetica (strain ATCC 39073 / JCM 9320): mtaD (Q2RJW1; by sequence model)
- Natronomonas pharaonis (strain ATCC 35678 / DSM 2160 / CIP 103997 / JCM 8858 / NBRC 14720 / NCIMB 2260 / Gabara) (Halobacterium pharaonis): mtaD (Q3ITF7; by sequence model)
- Nitratidesulfovibrio vulgaris (strain ATCC 29579 / DSM 644 / CCUG 34227 / NCIMB 8303 / VKM B-1760 / Hildenborough) (Desulfovibrio vulgaris): mtaD (Q72B14; by sequence model)
- Nitratidesulfovibrio vulgaris (strain DP4) (Desulfovibrio vulgaris): mtaD (A1VD37; by sequence model)
- Nitratidesulfovibrio vulgaris (strain DSM 19637 / Miyazaki F) (Desulfovibrio vulgaris): mtaD (B8DKS6; by sequence model)
- Pelotomaculum thermopropionicum (strain DSM 13744 / JCM 10971 / SI): mtaD (A5D1G6; by sequence model)
- Pyrococcus abyssi (strain GE5 / Orsay): mtaD (Q9V0Y5; by sequence model)
- Pyrococcus furiosus (strain ATCC 43587 / DSM 3638 / JCM 8422 / Vc1): mtaD (Q8U0P7; by sequence model)
- Pyrococcus horikoshii (strain ATCC 700860 / DSM 12428 / JCM 9974 / NBRC 100139 / OT-3): mtaD (O59184; by sequence model)
- Saccharophagus degradans (strain 2-40 / ATCC 43961 / DSM 17024): mtaD (Q21IS0; by sequence model)
- Shouchella clausii (strain KSM-K16) (Alkalihalobacillus clausii): mtaD (Q5WGA8; by sequence model)
- Symbiobacterium thermophilum (strain DSM 24528 / JCM 14929 / IAM 14863 / T): mtaD (Q67NQ5; by sequence model)
- Syntrophobacter fumaroxidans (strain DSM 10017 / MPOB): mtaD (A0LMI3; by sequence model)
- Syntrophomonas wolfei subsp. wolfei (strain DSM 2245B / Goettingen): mtaD (Q0AYV2; by sequence model)
- Syntrophus aciditrophicus (strain SB): mtaD1 (Q2LTB7; by sequence model); mtaD2 (Q2LUH4; by sequence model)
- Teredinibacter turnerae (strain ATCC 39867 / T7901): mtaD (C5BSJ0; by sequence model)
- Thermoanaerobacter pseudethanolicus (strain ATCC 33223 / 39E) (Clostridium thermohydrosulfuricum): mtaD (B0K8R8; by sequence model)
- Thermoanaerobacter sp. (strain X514): mtaD (B0K2W0; by sequence model)
- Thermococcus kodakarensis (strain ATCC BAA-918 / JCM 12380 / KOD1) (Pyrococcus kodakaraensis (strain KOD1)): mtaD (Q5JER0; by sequence model)
- Thermococcus onnurineus (strain NA1): mtaD (B6YUF8; by sequence model)
- Thermococcus sibiricus (strain DSM 12597 / MM 739): mtaD (C6A048; by sequence model)
- Thermodesulfovibrio yellowstonii (strain ATCC 51303 / DSM 11347 / YP87): mtaD (B5YLB7; by sequence model)

Literature: PMID:2592350, PMID:17603473

Enzyme classification: EC 3.5.4.28, S-adenosylhomocysteine deaminase
Gene Ontology function: GO:0050270 S-adenosylhomocysteine deaminase activity
Cross-references: MetaCyc S-ADENOSYLHOMOCYSTEINE-DEAMINASE-RXN; KEGG R00193
Rhea entry RHEA:20716.
